Organism: Homo sapiens
Source: TRRUST v2
Content: regulatory links found by sentence-based text mining and checked by hand

Activated targets (1):
- KISS1 (KiSS-1 metastasis suppressor): PMID 12543799

Targets, direction not stated (1):
- TXNIP (thioredoxin interacting protein): PMID 12543799

Transcription factor: MED23 (mediator complex subunit 23)
